Organism: Enterobacteriales
Source: RegPrecise 3
Regulator type: Transcription factor
Regulation mode: repressor
Genomes: Salmonella typhimurium LT2 (7 genes); Klebsiella pneumoniae subsp. pneumoniae MGH 78578 (7 genes)
Most common sites: AACCTGGTATAGGCCAGAAA, CCTTTGGTCTATACCAGATT, AATCTGGTATAGACCAAAGG, CATTTGGTCTATACCAGATT, AATCTGGTCTACACCAGAAT, AATCTGGTATAGACCAAATG

Regulated gene orthologs, most conserved first:
- phnS (2-aminoethylphosphonate ABC transporter, periplasmic binding component (TC 3.A.1.9.1)): 2 of 2 genomes (STM0429, KPN_04061)
- phnT (2-aminoethylphosphonate ABC transporter, ATP-binding protein (TC 3.A.1.9.1)): 2 of 2 genomes (STM0428, KPN_04060)
- phnU (2-aminoethylphosphonate ABC transporter, permease protein I (TC 3.A.1.9.1)): 2 of 2 genomes (STM0427, KPN_04059)
- phnV (2-aminoethylphosphonate ABC transporter, permease protein II (TC 3.A.1.9.1)): 2 of 2 genomes (STM0426, KPN_04058)
- phnR (2-aminoethylphosphonate utilization regulator, GntR family): 2 of 2 genomes (STM0430, KPN_04062)
- phnW (2-aminoethylphosphonate:pyruvate aminotransferase (EC 2.6.1.37)): 2 of 2 genomes (STM0431, KPN_04063)
- phnX (Phosphonoacetaldehyde hydrolase (EC 3.11.1.1)): 2 of 2 genomes (STM0432, KPN_04064)

Regulog: PhnR - Enterobacteriales
Biological process: Phosphonate utilization; 2-aminoethylphosphonate utilization
Effector: 2-aminoethylphosphonate
Regulator family: GntR/Others
